CCT6A: innate immunity interactions
Curated in InnateDB. Organism: Homo sapiens.

CCT6A interacts with SMAD2 (physical association). tandem affinity purification, keratinocyte, keratinocyte cell line, PMID 18729074; affinity chromatography technology, PMID 18729074